Kinetic measurements of one enzymatic reaction
Escherichia coli: tartronate-semialdehyde synthase (EC 4.1.1.47), gcl (P0AEP7). Source: Glyoxylate carboligase: a unique thiamin diphosphate- dependent enzyme that can cycle between the 4'-aminopyrimidinium and 1',4'-iminopyrimidine tautomeric forms in the absence of the conserved glutamate (PMID 22970650).
  forward direction; cofactor Mg2+, FAD
  forward direction; cofactor FAD, Mg2+

Reaction: Thiamine diphosphate + Acetylphosphinate + GCL <-> GCL-1',4'-iminophosphinolactylThDP (SABIO-RK)